Reaction: 2 H(+) + pyruvate + 2 Cytochrome c2 = 2 Cytochrome c3 + lactate
Mass and charge balanced.

The same reaction in each source database:
- ModelSEED: 2 Cytochrome c3+ + Lactate = Pyruvate + 2 H+ + 2 Cytochrome c2+

Names: D-lactate dehydrogenase [cytochrome] 1, mitochondrial; D-lactate dehydrogenase [cytochrome] 1; DLD1

Source identifiers: ModelSEED rxn12893
MetaNetX MNXR142498
